CAD protein (CAD, UniProt P27708)

Organism: Homo sapiens
Cofactors: 6 Zinc (II) ion
EC: 6.3.5.5; 2.1.3.2; 3.5.2.3
Copies in the complex: 6

Reactions catalysed
Carbamoyl phosphate + L-Aspartic acid <=> Phosphate + Ureidosuccinic acid
2 Adenosine triphosphate + L-Glutamine + Carbonic acid + Water => 2 Adenosine diphosphate + Phosphoric acid + L-Glutamic acid + Carbamoyl phosphate
L-Glutamine + 2 Adenosine triphosphate + Water + Hydrogen carbonate => Carbamoyl phosphate + 2 Adenosine diphosphate + Phosphate
Carbamoyl phosphate => Ureidosuccinic acid
Ureidosuccinic acid => L-Dihydroorotic acid

Reactions it takes part in
CAD protein => CAD-Topo II-HMG 1-HMG 2-H1; catalysed by Caspase-3, Caspase-7, Granzyme B
[ICAD:CAD protein] => ICAD

Regulation
ICAD inhibits (-) CAD protein
[ICAD:CAD protein] activates (+) CAD-Topo II-HMG 1-HMG 2-H1
[Caspase-3:Caspase-7:Granzyme B] activates (+) [ICAD:CAD protein]
Caspase-3 activates (+) [ICAD:CAD protein]
Caspase-7 activates (+) [ICAD:CAD protein]
Granzyme B activates (+) [ICAD:CAD protein]
Caspase-3 activates (+) CAD protein
[ICAD:CAD protein] activates (+) ICAD

Function
This protein is a "fusion" protein encoding four enzymatic activities of the pyrimidine pathway (GATase, CPSase, ATCase and DHOase).